Pathway: UDP-N-acetyl-alpha-D-glucosamine biosynthesis
Organism: Geobacillus thermodenitrificans (strain NG80-2)

Class: Nucleotide-sugar biosynthesis

Sub-pathway: N-acetyl-alpha-D-glucosamine 1-phosphate from alpha-D-glucosamine 6-phosphate (route II)
Step 2 of 2: Bifunctional protein GlmU, gene glmU (GTNG_0043), UniProt A4IJC6, EC 2.7.7.23, 2.3.1.157
  alpha-D-glucosamine 1-phosphate + acetyl-CoA = N-acetyl-alpha-D-glucosamine 1-phosphate + CoA + H(+) [RHEA:13725]
  N-acetyl-alpha-D-glucosamine 1-phosphate + UTP + H(+) = UDP-N-acetyl-alpha-D-glucosamine + diphosphate [RHEA:13509]
  Cofactors: Mg(2+)
  Location: Cytoplasm
  Evidence for the pathway: by sequence model

Sub-pathway: UDP-N-acetyl-alpha-D-glucosamine from N-acetyl-alpha-D-glucosamine 1-phosphate
Step 1 of 1: Bifunctional protein GlmU, gene glmU (GTNG_0043), UniProt A4IJC6, EC 2.7.7.23, 2.3.1.157
  alpha-D-glucosamine 1-phosphate + acetyl-CoA = N-acetyl-alpha-D-glucosamine 1-phosphate + CoA + H(+) [RHEA:13725]
  N-acetyl-alpha-D-glucosamine 1-phosphate + UTP + H(+) = UDP-N-acetyl-alpha-D-glucosamine + diphosphate [RHEA:13509]
  Cofactors: Mg(2+)
  Location: Cytoplasm
  Function: Catalyzes the last two sequential reactions in the de novo biosynthetic pathway for UDP-N-acetylglucosamine (UDP-GlcNAc). The C-terminal domain catalyzes the transfer of acetyl group from acetyl coenzyme A to glucosamine-1-phosphate (GlcN-1-P) to produce N-acetylglucosamine-1-phosphate (GlcNAc-1-P), which is converted into UDP-GlcNAc by the transfer of uridine 5-monophosphate (from uridine 5-triphosphate), a reaction catalyzed by the N-terminal domain.
  Evidence for the pathway: by sequence model
